Reaction: Maltohexaose + MdxE <-> MdxE-ligand complex (SABIO-RK)

Bacillus subtilis: enzyme, mdxE (O06989). Source: Maltose and maltodextrin utilization by Bacillus subtilis (PMID 16707683).
  - MdxE + Maltohexaose => MdxE-ligand complex